Pigo, phosphatidylinositol glycan anchor biosynthesis, class O (Mus musculus)

Lipid-related gene in the LIPID MAPS Proteome Database (LMP001523). Gene ID 56703. UniProt Q562G0.

Synonyms: mFLJ00350
Map Location: 4 4 B1
GO function: phosphotransferase activity, for other substituted phosphate groups (TAS)
GO component: membrane (IEA)
Domains: Alkaline phosphatase-like, alpha/beta/alpha; Alkaline-phosphatase-like, core domain; Type I phosphodiesterase/nucleotide pyrophosphatase/phosphate transferase